Pathway: dTTP biosynthesis
Organism: Yersinia enterocolitica serotype O:8 / biotype 1B (strain NCTC 13174 / 8081)

Class: Pyrimidine metabolism

Member: Thymidylate synthase, gene thyA (YE3317), UniProt A1JPC9, EC 2.1.1.45
  dUMP + (6R)-5,10-methylene-5,6,7,8-tetrahydrofolate = 7,8-dihydrofolate + dTMP [RHEA:12104]
  Location: Cytoplasm
  Function: Catalyzes the reductive methylation of 2'-deoxyuridine-5'-monophosphate (dUMP) to 2'-deoxythymidine-5'-monophosphate (dTMP) while utilizing 5,10-methylenetetrahydrofolate (mTHF) as the methyl donor and reductant in the reaction, yielding dihydrofolate (DHF) as a by-product. This enzymatic reaction provides an intracellular de novo source of dTMP, an essential precursor for DNA biosynthesis.
  Evidence for the pathway: by sequence model
